Nrf2 in Synaptic Plasticity and Memory in Alzheimer’s Disease
Role of Nrf2 in Synaptic Plasticity and Memory in Alzheimer’s Disease. Don A. Davies, et al. Cells. 2021 Aug;10(8):1884. PMC8391447, F2

Putative Nrf2 signaling pathway during long-term potentiation (LTP) in the CA1 region of the hippocampus. Membrane depolarization and glutamate binding to the postsynaptic membrane receptors induce N-methyl-D-aspartate receptor (NMDAR) activation, and result in Ca2+ entry into the postsynaptic membrane. Ca2+ activates calmodulin (CaM) and calcium-calmodulin-dependent protein kinase II (CaMKII) and results in α-amino-3-hydroxy-5-methyl-4-isoxazolepropionic acid receptor (AMPAR) phosphorylation. When glutamate binds to AMPAR, they become permeable to Na+, which is important for stable activation of NMDAR. Ca2+ activates MAP kinase pathways (Ras/Raf/MEK1/2-ERK1/2-Rsk), which phosphorylate cAMP response element-binding protein (CREB). CREB induces mRNA transcription for synapse growth. Extracellular signal-regulated kinases (ERK1/2) can phosphorylate nuclear factor erythroid 2–related factor 2 (Nrf2). Keap1 is a negative regulator of Nrf2. Reactive oxygen species (ROS) inactivate Keap1, which allows Nrf2 to become active. NADPH oxidase is an ROS source that can be activated by Ca2+, and is translocated into neurons via NMDA receptors.
